#  glutamyl-tRNA reductase (Glutamyl-tRNA reductase, hemA, UniProt P0A6X1)

Organism: Escherichia coli K-12
EC: 1.2.1.70
Copies in the complex: 2

## Reactions catalysed
8 L-Glutamyl-tRNA(Glu) + 8 NADPH => 8 tRNA(Glu) + 8 NADP + 8 (S)-4-amino-5-oxopentanoate

## Function
Involved in glutamyl-tRNA reductase activity. Catalyzes the NADPH-dependent reduction of glutamyl- tRNA(Glu) to glutamate 1-semialdehyde (GSA). In the absence of NADPH, exhibits substrate esterase activity, leading to the release of glutamate from tRNA.